MNXR95627: Beta-N-acetylhexosaminidase, lysosomal

Reaction: (a-D-mannosyl)2-b-D-mannosyl-N-acetylglucosamine + 3 N-acetyl-D-glucosamine = Reducing GlcNAc removed form of n2m2nmasn (w/o peptide) + 3 H2O
Not balanced or not checked.

The same reaction in each source database:
- BiGG AHEXASE2ly (Beta-N-acetylhexosaminidase, lysosomal): 3 N-Acetyl-D-glucosamine + (alpha-D-mannosyl)2-beta-D-mannosyl-N-acetylglucosamine = 3 H2O H2O + Reducing GlcNAc removed form of n2m2nmasn (w/o peptide)
